MNXR184625: palmitoyl-[glycerolipid] 3-(E)-desaturase

Reaction: 2 H(+) + 2 Reduced-ferredoxins + O2 + 1-(9Z-octadecenoyl)-2-hexadecanoyl-sn-glycero-3-phospho-(1'-sn-glycerol) = 2 Oxidized-ferredoxins + 1-oleoyl-2-(3E)-hexadecenoyl-phosphatidylglycerol + 2 H2O
Mass and charge balanced.
Compounds:
- H(+) (MNXM1; mnx:PROTON), H, charge 1, SMILES [H+]
- Reduced-ferredoxins (MNXM681091; seedM:cpd28082), Fe2S2*8, charge 5, SMILES [*][*][Fe+2]1([*][*])S[Fe+3]([*][*])([*][*])S1
- O2 (MNXM735438; chebi:15379), O2, charge 0, SMILES O=O
- 1-(9Z-octadecenoyl)-2-hexadecanoyl-sn-glycero-3-phospho-(1'-sn-glycerol) (MNXM73875; chebi:72832), C40H76O10P, charge -1, SMILES CCCCCCCC/C=C\CCCCCCCC(=O)OC[C@H](COP(=O)([O-])OC[C@@H](O)CO)OC(=O)CCCCCCCCCCCCCCC
- Oxidized-ferredoxins (MNXM588581; seedM:cpd27757), Fe2S2*8, charge 6, SMILES [*][*][Fe+3]1([*][*])S[Fe+3]([*][*])([*][*])S1
- 1-oleoyl-2-(3E)-hexadecenoyl-phosphatidylglycerol (MNXM9561; metacycM:CPD-2184), C40H74O10P, charge -1, SMILES CCCCCCCC/C=C\CCCCCCCC(=O)OC[C@H](COP(=O)([O-])OC[C@@H](O)CO)OC(=O)C/C=C/CCCCCCCCCCCC
- H2O (WATER; mnx:WATER), H2O, charge 0, SMILES [H]O[H]
EC numbers: 1.14.19.43 (palmitoyl-[glycerolipid] 3-(E)-desaturase)

The same reaction in each source database:
- ModelSEED rxn42464: O2 + 2 H+ + 1-18:1-2-16:0-phosphatidylglycerol + 2 Reduced-ferredoxins = 2 H2O + 1-(9Z-octadecenoyl)-2-(3E-hexadecenoyl)-sn-glycero-3-phospho-(1'-sn-glycerol) + 2 Oxidized-ferredoxins
